Vanadium Compounds
Homo sapiens, Comparative Toxicogenomics Database, MeSH D017968

Vanadium Compounds results in increased activity of protein:
- CASP3, CASP7, CASP8, CASP9 (PMID 26391003)

Interactions in context:
- Vanadium Compounds results in increased expression of and results in increased phosphorylation of TP53 protein (PMID 26391003)

Effects on cell and tissue processes:
- Vanadium Compounds results in increased apoptotic process, in Blood, Cell Line, Tumor (PMID 26391003)
- Vanadium Compounds results in increased apoptotic process, in Jurkat Cells (PMID 26391003)
- Vanadium Compounds results in increased cell death, in Blood, Cell Line, Tumor (PMID 26391003)
- Vanadium Compounds results in increased cell death, in Jurkat Cells (PMID 26391003)
- Vanadium Compounds results in decreased cell population proliferation, in Jurkat Cells (PMID 26391003)
- Vanadium Compounds results in decreased cell population proliferation, in Blood, Cell Line, Tumor (PMID 26391003)
- Vanadium Compounds results in decreased cell population proliferation, in MCF-7 Cells (PMID 26391003)
- Vanadium Compounds results in decreased cell population proliferation, in HeLa Cells (PMID 26391003)
- Vanadium Compounds results in decreased cell population proliferation, in HT29 Cells (PMID 26391003)
- Vanadium Compounds results in decreased cell population proliferation, in HL-60 Cells (PMID 26391003)
- Vanadium Compounds results in decreased cell population proliferation, in Colon, Cell Line, Tumor (PMID 26391003)
- Vanadium Compounds results in decreased cell population proliferation, in Breast, Cell Line, Tumor (PMID 26391003)
- Vanadium Compounds results in decreased cell population proliferation, in Lung, Cell Line, Tumor (PMID 26391003)
- Vanadium Compounds results in decreased cell population proliferation, in Stomach, Cell Line, Tumor (PMID 26391003)
- Vanadium Compounds results in decreased cell population proliferation, in Pancreas, Cell Line, Tumor (PMID 26391003)
